SCF(COI1) ubiquitin ligase complex, variant CUL2-RBX1B-ASK20
Organism: Arabidopsis thaliana
Complex Portal accession: CPX-1513
Also called: CRL1 complex; Cullin-RING Ligase 1 complex; Cullin-RING ubiquitin Ligase 1 complex; Cullin-Really Interesting New Gene E3 Ligase 1; Cullin-RING E3 ubiquitin ligase 1; SCF-COI1 ubiquitin-ligase complex
Assembly: Heterotetramer

SCF(COI1) is a member of the SCF (Skp1-Cullin-F-box) E3 ubiquitin ligase family, which catalyse the last step of ubiquitination cascade, promoting transfer of ubiquitin from an E2 enzyme to form a covalent bond with a substrate lysine. It perceives jasmonate signal and degrades Jasmonate ZIM Domain (JAZ) proteins, which repress the transcription factor MYC2 (Q39204) that binds to cis-acting elements of jasmonate response genes.

Properties: CUL2 is rigid and elongated and functions as a scaffold in the complex. ASK20 binds to the N-terminal Cullin repeat region 1 of CUL2 (CR1) and acts as an adapter recruiting the F-box protein COI1 which binds jasmonate and the substrate JAZ proteins. RBX1B binds to the C-terminal cullin-homology domain of CUL2 (CH) and recruits the E2 enzyme. N-terminal tri-helical F-box motif of COI1 binds to ASK20 via its C-terminal horseshoe-shaped solenoid domain formed by 18 tandem leucine-rich repeats (LRR). The top surface of the COI1 LRR domain has three long intra-repeat loops (loop-2, loop-12 and loop-14) that are involved in hormone and polypeptide substrate binding. The short Glu200-Val220 sequence of JAZ family protein TIFY10A (Q9LMA8) functions as the JAZ1 degron. Inositol pentakisphosphate functions as a cofactor of COI1 and potentiates jasmonate perception by the complex.

Gene Ontology: SCF ubiquitin ligase complex (GO:0019005); jasmonic acid mediated signaling pathway (GO:0009867); response to jasmonic acid (GO:0009753)

Components:
ASK20 (SKP1-like protein 20, UniProt A8MQG7), 1 copy
jasmonates (CHEBI:24937), 1 copy
zinc(2+) (CHEBI:29105), 3 copies
COI1 (Coronatine-insensitive protein 1, UniProt O04197), 1 copy
RBX1B (RING-box protein 1b, UniProt Q9M2B0), 1 copy
CUL2 (Cullin-2, UniProt Q9SRZ0), 1 copy

EC: 2.3.2.27
Evidence: biological system reconstruction evidence based on inference from background scientific knowledge used in manual assertion (ECO:0005547)
References: PMID 21554755, PMID 20927106